# ICD-10 International Classification of Diseases (part 4 of 14)
KEGG BRITE hierarchy br08410

6. Diseases of the nervous system (G00-G99)
  G06  Intracranial and intraspinal abscess and granuloma
    G06.0  Intracranial abscess and granuloma
    G06.1  Intraspinal abscess and granuloma
    G06.2  Extradural and subdural abscess, unspecified
  G07  Intracranial and intraspinal abscess and granuloma in diseases classified elsewhere
  G08  Intracranial and intraspinal phlebitis and thrombophlebitis
  G09  Sequelae of inflammatory diseases of central nervous system
G10-G14  Systemic atrophies primarily affecting the central nervous system
  G10  Huntington disease
  G11  Hereditary ataxia
    G11.0  Congenital nonprogressive ataxia
    G11.1  Early-onset cerebellar ataxia
    G11.2  Late-onset cerebellar ataxia
    G11.3  Cerebellar ataxia with defective DNA repair
    G11.4  Hereditary spastic paraplegia
    G11.8  Other hereditary ataxias
    G11.9  Hereditary ataxia, unspecified
  G12  Spinal muscular atrophy and related syndromes
    G12.0  Infantile spinal muscular atrophy, type I [Werdnig-Hoffman]
    G12.1  Other inherited spinal muscular atrophy
    G12.2  Motor neuron disease
    G12.8  Other spinal muscular atrophies and related syndromes
    G12.9  Spinal muscular atrophy, unspecified
  G13  Systemic atrophies primarily affecting central nervous system in diseases classified elsewhere
    G13.0  Paraneoplastic neuromyopathy and neuropathy
    G13.1  Other systemic atrophy primarily affecting central nervous system in neoplastic disease
    G13.2  Systemic atrophy primarily affecting central nervous system in myxoedema
    G13.8  Systemic atrophy primarily affecting central nervous system in other diseases classified elsewhere
  G14  Postpolio syndrome
G20-G26  Extrapyramidal and movement disorders
  G20  Parkinson disease
  G21  Secondary parkinsonism
    G21.0  Malignant neuroleptic syndrome
    G21.1  Other drug-induced secondary parkinsonism
    G21.2  Secondary parkinsonism due to other external agents
    G21.3  Postencephalitic parkinsonism
    G21.4  Vascular parkinsonism
    G21.8  Other secondary parkinsonism
    G21.9  Secondary parkinsonism, unspecified
  G22  Parkinsonism in diseases classified elsewhere
  G23  Other degenerative diseases of basal ganglia
    G23.0  Hallervorden-Spatz disease
    G23.1  Progressive supranuclear ophthalmoplegia [Steele-Richardson-Olszewski]
    G23.2  Striatonigral degeneration
    G23.8  Other specified degenerative diseases of basal ganglia
    G23.9  Degenerative disease of basal ganglia, unspecified
  G24  Dystonia
    G24.0  Drug-induced dystonia
    G24.1  Idiopathic familial dystonia
    G24.2  Idiopathic nonfamilial dystonia
    G24.3  Spasmodic torticollis
    G24.4  Idiopathic orofacial dystonia
    G24.5  Blepharospasm
    G24.8  Other dystonia
    G24.9  Dystonia, unspecified
  G25  Other extrapyramidal and movement disorders
    G25.0  Essential tremor
    G25.1  Drug-induced tremor
    G25.2  Other specified forms of tremor
    G25.3  Myoclonus
    G25.4  Drug-induced chorea
    G25.5  Other chorea
    G25.6  Drug-induced tics and other tics of organic origin
    G25.8  Other specified extrapyramidal and movement disorders
    G25.9  Extrapyramidal and movement disorder, unspecified
  G26  Extrapyramidal and movement disorders in diseases classified elsewhere
G30-G32  Other degenerative diseases of the nervous system
  G30  Alzheimer disease
    G30.0  Alzheimer disease with early onset
    G30.1  Alzheimer disease with late onset
    G30.8  Other Alzheimer disease
    G30.9  Alzheimer disease, unspecified
  G31  Other degenerative diseases of nervous system, not elsewhere classified
    G31.0  Circumscribed brain atrophy
    G31.1  Senile degeneration of brain, not elsewhere classified
    G31.2  Degeneration of nervous system due to alcohol
    G31.8  Other specified degenerative diseases of nervous system
    G31.9  Degenerative disease of nervous system, unspecified
  G32  Other degenerative disorders of nervous system in diseases classified elsewhere
    G32.0  Subacute combined degeneration of spinal cord in diseases classified elsewhere
    G32.8  Other specified degenerative disorders of nervous system in diseases classified elsewhere
G35-G37  Demyelinating diseases of the central nervous system
  G35  Multiple sclerosis
  G36  Other acute disseminated demyelination
    G36.0  Neuromyelitis optica [Devic]
    G36.1  Acute and subacute haemorrhagic leukoencephalitis [Hurst]
    G36.8  Other specified acute disseminated demyelination
    G36.9  Acute disseminated demyelination, unspecified
  G37  Other demyelinating diseases of central nervous system
    G37.0  Diffuse sclerosis
    G37.1  Central demyelination of corpus callosum
    G37.2  Central pontine myelinolysis
    G37.3  Acute transverse myelitis in demyelinating disease of central nervous system
    G37.4  Subacute necrotizing myelitis
    G37.5  Concentric sclerosis [Baló]
    G37.8  Other specified demyelinating diseases of central nervous system
    G37.9  Demyelinating disease of central nervous system, unspecified
G40-G47  Episodic and paroxysmal disorders
  G40  Epilepsy
    G40.0  Localization-related (focal)(partial) idiopathic epilepsy and epileptic syndromes with seizures of localized onset
    G40.1  Localization-related (focal)(partial) symptomatic epilepsy and epileptic syndromes with simple partial seizures
    G40.2  Localization-related (focal)(partial) symptomatic epilepsy and epileptic syndromes with complex partial seizures
    G40.3  Generalized idiopathic epilepsy and epileptic syndromes
    G40.4  Other generalized epilepsy and epileptic syndromes
    G40.5  Special epileptic syndromes
    G40.6  Grand mal seizures, unspecified (with or without petit mal)
    G40.7  Petit mal, unspecified, without grand mal seizures
    G40.8  Other epilepsy
    G40.9  Epilepsy, unspecified
  G41  Status epilepticus
    G41.0  Grand mal status epilepticus
    G41.1  Petit mal status epilepticus
    G41.2  Complex partial status epilepticus
    G41.8  Other status epilepticus
    G41.9  Status epilepticus, unspecified
  G43  Migraine
    G43.0  Migraine without aura [common migraine]
    G43.1  Migraine with aura [classical migraine]
    G43.2  Status migrainosus
    G43.3  Complicated migraine
    G43.8  Other migraine
    G43.9  Migraine, unspecified
  G44  Other headache syndromes
    G44.0  Cluster headache syndrome
    G44.1  Vascular headache, not elsewhere classified
    G44.2  Tension-type headache
    G44.3  Chronic post-traumatic headache
    G44.4  Drug-induced headache, not elsewhere classified
    G44.8  Other specified headache syndromes
  G45  Transient cerebral ischaemic attacks and related syndromes
    G45.0  Vertebro-basilar artery syndrome
    G45.1  Carotid artery syndrome (hemispheric)
    G45.2  Multiple and bilateral precerebral artery syndromes
    G45.3  Amaurosis fugax
    G45.4  Transient global amnesia
    G45.8  Other transient cerebral ischaemic attacks and related syndromes
    G45.9  Transient cerebral ischaemic attack, unspecified
  G46  Vascular syndromes of brain in cerebrovascular diseases
    G46.0  Middle cerebral artery syndrome
    G46.1  Anterior cerebral artery syndrome
    G46.2  Posterior cerebral artery syndrome
    G46.3  Brain stem stroke syndrome
    G46.4  Cerebellar stroke syndrome
    G46.5  Pure motor lacunar syndrome
    G46.6  Pure sensory lacunar syndrome
    G46.7  Other lacunar syndromes
    G46.8  Other vascular syndromes of brain in cerebrovascular diseases
  G47  Sleep disorders
    G47.0  Disorders of initiating and maintaining sleep [insomnias]
    G47.1  Disorders of excessive somnolence [hypersomnias]
    G47.2  Disorders of the sleep-wake schedule
    G47.3  Sleep apnoea
    G47.4  Narcolepsy and cataplexy
    G47.8  Other sleep disorders
    G47.9  Sleep disorder, unspecified
G50-G59  Nerve, nerve root and plexus disorders
  G50  Disorders of trigeminal nerve
    G50.0  Trigeminal neuralgia
    G50.1  Atypical facial pain
    G50.8  Other disorders of trigeminal nerve
    G50.9  Disorder of trigeminal nerve, unspecified
  G51  Facial nerve disorders
    G51.0  Bell palsy
    G51.1  Geniculate ganglionitis
    G51.2  Melkersson syndrome
    G51.3  Clonic hemifacial spasm
    G51.4  Facial myokymia
    G51.8  Other disorders of facial nerve
    G51.9  Disorder of facial nerve, unspecified
  G52  Disorders of other cranial nerves
    G52.0  Disorders of olfactory nerve
    G52.1  Disorders of glossopharyngeal nerve
    G52.2  Disorders of vagus nerve
    G52.3  Disorders of hypoglossal nerve
    G52.7  Disorders of multiple cranial nerves
    G52.8  Disorders of other specified cranial nerves
    G52.9  Cranial nerve disorder, unspecified
  G53  Cranial nerve disorders in diseases classified elsewhere
    G53.0  Postzoster neuralgia
    G53.1  Multiple cranial nerve palsies in infectious and parasitic diseases classified elsewhere
    G53.2  Multiple cranial nerve palsies in sarcoidosis
    G53.3  Multiple cranial nerve palsies in neoplastic disease
    G53.8  Other cranial nerve disorders in other diseases classified elsewhere
  G54  Nerve root and plexus disorders
    G54.0  Brachial plexus disorders
    G54.1  Lumbosacral plexus disorders
    G54.2  Cervical root disorders, not elsewhere classified
    G54.3  Thoracic root disorders, not elsewhere classified
    G54.4  Lumbosacral root disorders, not elsewhere classified
    G54.5  Neuralgic amyotrophy
    G54.6  Phantom limb syndrome with pain
    G54.7  Phantom limb syndrome without pain
    G54.8  Other nerve root and plexus disorders
    G54.9  Nerve root and plexus disorder, unspecified
  G55  Nerve root and plexus compressions in diseases classified elsewhere
    G55.0  Nerve root and plexus compressions in neoplastic disease
    G55.1  Nerve root and plexus compressions in intervertebral disc disorders
    G55.2  Nerve root and plexus compressions in spondylosis
    G55.3  Nerve root and plexus compressions in other dorsopathies
    G55.8  Nerve root and plexus compressions in other diseases classified elsewhere
  G56  Mononeuropathies of upper limb
    G56.0  Carpal tunnel syndrome
    G56.1  Other lesions of median nerve
    G56.2  Lesion of ulnar nerve
    G56.3  Lesion of radial nerve
    G56.4  Causalgia
    G56.8  Other mononeuropathies of upper limb
    G56.9  Mononeuropathy of upper limb, unspecified
  G57  Mononeuropathies of lower limb
    G57.0  Lesion of sciatic nerve
    G57.1  Meralgia paraesthetica
    G57.2  Lesion of femoral nerve
    G57.3  Lesion of lateral popliteal nerve
    G57.4  Lesion of medial popliteal nerve
    G57.5  Tarsal tunnel syndrome
    G57.6  Lesion of plantar nerve
    G57.8  Other mononeuropathies of lower limb
    G57.9  Mononeuropathy of lower limb, unspecified
  G58  Other mononeuropathies
    G58.0  Intercostal neuropathy
    G58.7  Mononeuritis multiplex
    G58.8  Other specified mononeuropathies
    G58.9  Mononeuropathy, unspecified
  G59  Mononeuropathy in diseases classified elsewhere
    G59.0  Diabetic mononeuropathy
    G59.8  Other mononeuropathies in diseases classified elsewhere
G60-G64  Polyneuropathies and other disorders of the peripheral nervous system
  G60  Hereditary and idiopathic neuropathy
    G60.0  Hereditary motor and sensory neuropathy
    G60.1  Refsum disease
    G60.2  Neuropathy in association with hereditary ataxia
    G60.3  Idiopathic progressive neuropathy
    G60.8  Other hereditary and idiopathic neuropathies
    G60.9  Hereditary and idiopathic neuropathy, unspecified
  G61  Inflammatory polyneuropathy
    G61.0  Guillain-Barré syndrome
    G61.1  Serum neuropathy
    G61.8  Other inflammatory polyneuropathies
    G61.9  Inflammatory polyneuropathy, unspecified
  G62  Other polyneuropathies
    G62.0  Drug-induced polyneuropathy
    G62.1  Alcoholic polyneuropathy
    G62.2  Polyneuropathy due to other toxic agents
    G62.8  Other specified polyneuropathies
    G62.9  Polyneuropathy, unspecified
  G63  Polyneuropathy in diseases classified elsewhere
    G63.0  Polyneuropathy in infectious and parasitic diseases classified elsewhere
    G63.1  Polyneuropathy in neoplastic disease
    G63.2  Diabetic polyneuropathy
    G63.3  Polyneuropathy in other endocrine and metabolic diseases
    G63.4  Polyneuropathy in nutritional deficiency
    G63.5  Polyneuropathy in systemic connective tissue disorders
    G63.6  Polyneuropathy in other musculoskeletal disorders
    G63.8  Polyneuropathy in other diseases classified elsewhere
  G64  Other disorders of peripheral nervous system
G70-G73  Diseases of myoneural junction and muscle
  G70  Myasthenia gravis and other myoneural disorders
    G70.0  Myasthenia gravis
    G70.1  Toxic myoneural disorders
    G70.2  Congenital and developmental myasthenia
    G70.8  Other specified myoneural disorders
    G70.9  Myoneural disorder, unspecified
  G71  Primary disorders of muscles
    G71.0  Muscular dystrophy
    G71.1  Myotonic disorders
    G71.2  Congenital myopathies
    G71.3  Mitochondrial myopathy, not elsewhere classified
    G71.8  Other primary disorders of muscles
    G71.9  Primary disorder of muscle, unspecified
  G72  Other myopathies
    G72.0  Drug-induced myopathy
    G72.1  Alcoholic myopathy
    G72.2  Myopathy due to other toxic agents
    G72.3  Periodic paralysis
    G72.4  Inflammatory myopathy, not elsewhere classified
    G72.8  Other specified myopathies
    G72.9  Myopathy, unspecified
  G73  Disorders of myoneural junction and muscle in diseases classified elsewhere
    G73.0  Myasthenic syndromes in endocrine diseases
    G73.1  Lambert-Eaton syndrome
    G73.2  Other myasthenic syndromes in neoplastic disease
    G73.3  Myasthenic syndromes in other diseases classified elsewhere
    G73.4  Myopathy in infectious and parasitic diseases classified elsewhere
    G73.5  Myopathy in endocrine diseases
    G73.6  Myopathy in metabolic diseases
    G73.7  Myopathy in other diseases classified elsewhere
G80-G83  Cerebral palsy and other paralytic syndromes
  G80  Cerebral palsy
    G80.0  Spastic quadriplegic cerebral palsy
    G80.1  Spastic diplegic cerebral palsy
    G80.2  Spastic hemiplegic cerebral palsy
    G80.3  Dyskinetic cerebral palsy
    G80.4  Ataxic cerebral palsy
    G80.8  Other cerebral palsy
    G80.9  Cerebral palsy, unspecified
  G81  Hemiplegia
    G81.0  Flaccid hemiplegia
    G81.1  Spastic hemiplegia
    G81.9  Hemiplegia, unspecified
  G82  Paraplegia and tetraplegia
    G82.0  Flaccid paraplegia
    G82.1  Spastic paraplegia
    G82.2  Paraplegia, unspecified
    G82.3  Flaccid tetraplegia
    G82.4  Spastic tetraplegia
    G82.5  Tetraplegia, unspecified
  G83  Other paralytic syndromes
    G83.0  Diplegia of upper limbs
    G83.1  Monoplegia of lower limb
    G83.2  Monoplegia of upper limb
    G83.3  Monoplegia, unspecified
    G83.4  Cauda equina syndrome
    G83.8  Other specified paralytic syndromes
    G83.9  Paralytic syndrome, unspecified
G90-G99  Other disorders of the nervous system
  G90  Disorders of autonomic nervous system
    G90.0  Idiopathic peripheral autonomic neuropathy
    G90.1  Familial dysautonomia [Riley-Day]
    G90.2  Horner syndrome
    G90.3  Multi-system degeneration
    G90.4  Autonomic dysreflexia
    G90.8  Other disorders of autonomic nervous system
    G90.9  Disorder of autonomic nervous system, unspecified
  G91  Hydrocephalus
    G91.0  Communicating hydrocephalus
    G91.1  Obstructive hydrocephalus
    G91.2  Normal-pressure hydrocephalus
    G91.3  Post-traumatic hydrocephalus, unspecified
    G91.8  Other hydrocephalus
    G91.9  Hydrocephalus, unspecified
  G92  Toxic encephalopathy
  G93  Other disorders of brain
    G93.0  Cerebral cysts
    G93.1  Anoxic brain damage, not elsewhere classified
    G93.2  Benign intracranial hypertension
    G93.3  Postviral fatigue syndrome
    G93.4  Encephalopathy, unspecified
    G93.5  Compression of brain
    G93.6  Cerebral oedema
    G93.7  Reye syndrome
    G93.8  Other specified disorders of brain
    G93.9  Disorder of brain, unspecified
  G94  Other disorders of brain in diseases classified elsewhere
    G94.0  Hydrocephalus in infectious and parasitic diseases classified elsewhere
    G94.1  Hydrocephalus in neoplastic disease
    G94.2  Hydrocephalus in other diseases classified elsewhere
    G94.8  Other specified disorders of brain in diseases classified elsewhere
  G95  Other diseases of spinal cord
    G95.0  Syringomyelia and syringobulbia
    G95.1  Vascular myelopathies
    G95.2  Cord compression, unspecified
    G95.8  Other specified diseases of spinal cord
    G95.9  Disease of spinal cord, unspecified
  G96  Other disorders of central nervous system
    G96.0  Cerebrospinal fluid leak
    G96.1  Disorders of meninges, not elsewhere classified
    G96.8  Other specified disorders of central nervous system
    G96.9  Disorder of central nervous system, unspecified
  G97  Postprocedural disorders of nervous system, not elsewhere classified
    G97.0  Cerebrospinal fluid leak from spinal puncture
    G97.1  Other reaction to spinal and lumbar puncture
    G97.2  Intracranial hypotension following ventricular shunting
    G97.8  Other postprocedural disorders of nervous system
    G97.9  Postprocedural disorder of nervous system, unspecified
  G98  Other disorders of nervous system, not elsewhere classified
  G99  Other disorders of nervous system in diseases classified elsewhere
    G99.0  Autonomic neuropathy in endocrine and metabolic diseases
    G99.1  Other disorders of autonomic nervous system in other diseases classified elsewhere
    G99.2  Myelopathy in diseases classified elsewhere
    G99.8  Other specified disorders of nervous system in diseases classified elsewhere

7. Diseases of the eye and adnexa (H00-H59)
H00-H06  Disorders of eyelid, lacrimal system and orbit
  H00  Hordeolum and chalazion
    H00.0  Hordeolum and other deep inflammation of eyelid
    H00.1  Chalazion
  H01  Other inflammation of eyelid
    H01.0  Blepharitis
    H01.1  Noninfectious dermatoses of eyelid
    H01.8  Other specified inflammation of eyelid
    H01.9  Inflammation of eyelid, unspecified
  H02  Other disorders of eyelid
    H02.0  Entropion and trichiasis of eyelid
    H02.1  Ectropion of eyelid
    H02.2  Lagophthalmos
    H02.3  Blepharochalasis
    H02.4  Ptosis of eyelid
    H02.5  Other disorders affecting eyelid function
    H02.6  Xanthelasma of eyelid
    H02.7  Other degenerative disorders of eyelid and periocular area
    H02.8  Other specified disorders of eyelid
    H02.9  Disorder of eyelid, unspecified
  H03  Disorders of eyelid in diseases classified elsewhere
    H03.0  Parasitic infestation of eyelid in diseases classified elsewhere
    H03.1  Involvement of eyelid in other infectious diseases classified elsewhere
    H03.8  Involvement of eyelid in other diseases classified elsewhere
  H04  Disorders of lacrimal system
    H04.0  Dacryoadenitis
    H04.1  Other disorders of lacrimal gland
    H04.2  Epiphora
    H04.3  Acute and unspecified inflammation of lacrimal passages
    H04.4  Chronic inflammation of lacrimal passages
    H04.5  Stenosis and insufficiency of lacrimal passages
    H04.6  Other changes in lacrimal passages
    H04.8  Other disorders of lacrimal system
    H04.9  Disorder of lacrimal system, unspecified
  H05  Disorders of orbit
    H05.0  Acute inflammation of orbit
    H05.1  Chronic inflammatory disorders of orbit
    H05.2  Exophthalmic conditions
    H05.3  Deformity of orbit
    H05.4  Enophthalmos
    H05.5  Retained (old) foreign body following penetrating wound of orbit
    H05.8  Other disorders of orbit
    H05.9  Disorder of orbit, unspecified
  H06  Disorders of lacrimal system and orbit in diseases classified elsewhere
    H06.0  Disorders of lacrimal system in diseases classified elsewhere
    H06.1  Parasitic infestation of orbit in diseases classified elsewhere
    H06.2  Dysthyroid exophthalmos
    H06.3  Other disorders of orbit in diseases classified elsewhere
H10-H13  Disorders of conjunctiva
  H10  Conjunctivitis
    H10.0  Mucopurulent conjunctivitis
    H10.1  Acute atopic conjunctivitis
    H10.2  Other acute conjunctivitis
    H10.3  Acute conjunctivitis, unspecified
    H10.4  Chronic conjunctivitis
    H10.5  Blepharoconjunctivitis
    H10.8  Other conjunctivitis
    H10.9  Conjunctivitis, unspecified
  H11  Other disorders of conjunctiva
    H11.0  Pterygium
    H11.1  Conjunctival degenerations and deposits
    H11.2  Conjunctival scars
    H11.3  Conjunctival haemorrhage
    H11.4  Other conjunctival vascular disorders and cysts
    H11.8  Other specified disorders of conjunctiva
    H11.9  Disorder of conjunctiva, unspecified
  H13  Disorders of conjunctiva in diseases classified elsewhere
    H13.0  Filarial infection of conjunctiva
    H13.1  Conjunctivitis in infectious and parasitic diseases classified elsewhere
    H13.2  Conjunctivitis in other diseases classified elsewhere
    H13.3  Ocular pemphigoid
    H13.8  Other disorders of conjunctiva in diseases classified elsewhere
H15-H22  Disorders of sclera, cornea, iris and ciliary body
  H15  Disorders of sclera
    H15.0  Scleritis
    H15.1  Episcleritis
    H15.8  Other disorders of sclera
    H15.9  Disorder of sclera, unspecified
  H16  Keratitis
    H16.0  Corneal ulcer
    H16.1  Other superficial keratitis without conjunctivitis
    H16.2  Keratoconjunctivitis
    H16.3  Interstitial and deep keratitis
    H16.4  Corneal neovascularization
    H16.8  Other keratitis
    H16.9  Keratitis, unspecified
  H17  Corneal scars and opacities
    H17.0  Adherent leukoma
    H17.1  Other central corneal opacity
    H17.8  Other corneal scars and opacities
    H17.9  Corneal scar and opacity, unspecified
  H18  Other disorders of cornea
    H18.0  Corneal pigmentations and deposits
    H18.1  Bullous keratopathy
    H18.2  Other corneal oedema
    H18.3  Changes in corneal membranes
    H18.4  Corneal degeneration
    H18.5  Hereditary corneal dystrophies
    H18.6  Keratoconus
    H18.7  Other corneal deformities
    H18.8  Other specified disorders of cornea
    H18.9  Disorder of cornea, unspecified
  H19  Disorders of sclera and cornea in diseases classified elsewhere
    H19.0  Scleritis and episcleritis in diseases classified elsewhere
    H19.1  Herpesviral keratitis and keratoconjunctivitis
    H19.2  Keratitis and keratoconjunctivitis in other infectious and parasitic diseases classified elsewhere
    H19.3  Keratitis and keratoconjunctivitis in other diseases classified elsewhere
    H19.8  Other disorders of sclera and cornea in diseases classified elsewhere
  H20  Iridocyclitis
    H20.0  Acute and subacute iridocyclitis
    H20.1  Chronic iridocyclitis
    H20.2  Lens-induced iridocyclitis
    H20.8  Other iridocyclitis
    H20.9  Iridocyclitis, unspecified
  H21  Other disorders of iris and ciliary body
    H21.0  Hyphaema
    H21.1  Other vascular disorders of iris and ciliary body
    H21.2  Degeneration of iris and ciliary body
    H21.3  Cyst of iris, ciliary body and anterior chamber
    H21.4  Pupillary membranes
    H21.5  Other adhesions and disruptions of iris and ciliary body
    H21.8  Other specified disorders of iris and ciliary body
    H21.9  Disorder of iris and ciliary body, unspecified
  H22  Disorders of iris and ciliary body in diseases classified elsewhere
    H22.0  Iridocyclitis in infectious and parasitic diseases classified elsewhere
    H22.1  Iridocyclitis in other diseases classified elsewhere
    H22.8  Other disorders of iris and ciliary body in diseases classified elsewhere
H25-H28  Disorders of lens
  H25  Senile cataract
    H25.0  Senile incipient cataract
    H25.1  Senile nuclear cataract
    H25.2  Senile cataract, morgagnian type
    H25.8  Other senile cataract
    H25.9  Senile cataract, unspecified
  H26  Other cataract
    H26.0  Infantile, juvenile and presenile cataract
    H26.1  Traumatic cataract
    H26.2  Complicated cataract
    H26.3  Drug-induced cataract
    H26.4  After-cataract
    H26.8  Other specified cataract
    H26.9  Cataract, unspecified
  H27  Other disorders of lens
    H27.0  Aphakia
    H27.1  Dislocation of lens
    H27.8  Other specified disorders of lens
    H27.9  Disorder of lens, unspecified
  H28  Cataract and other disorders of lens in diseases classified elsewhere
    H28.0  Diabetic cataract
    H28.1  Cataract in other endocrine, nutritional and metabolic diseases
    H28.2  Cataract in other diseases classified elsewhere
    H28.8  Other disorders of lens in diseases classified elsewhere
H30-H36  Disorders of choroid and retina
  H30  Chorioretinal inflammation
    H30.0  Focal chorioretinal inflammation
    H30.1  Disseminated chorioretinal inflammation
    H30.2  Posterior cyclitis
    H30.8  Other chorioretinal inflammations
    H30.9  Chorioretinal inflammation, unspecified
  H31  Other disorders of choroid
    H31.0  Chorioretinal scars
    H31.1  Choroidal degeneration
    H31.2  Hereditary choroidal dystrophy
    H31.3  Choroidal haemorrhage and rupture
    H31.4  Choroidal detachment
    H31.8  Other specified disorders of choroid
    H31.9  Disorder of choroid, unspecified
  H32  Chorioretinal disorders in diseases classified elsewhere
    H32.0  Chorioretinal inflammation in infectious and parasitic diseases classified elsewhere
    H32.8  Other chorioretinal disorders in diseases classified elsewhere
  H33  Retinal detachments and breaks
    H33.0  Retinal detachment with retinal break
    H33.1  Retinoschisis and retinal cysts
    H33.2  Serous retinal detachment
    H33.3  Retinal breaks without detachment
    H33.4  Traction detachment of retina
    H33.5  Other retinal detachments
  H34  Retinal vascular occlusions
    H34.0  Transient retinal artery occlusion
    H34.1  Central retinal artery occlusion
    H34.2  Other retinal artery occlusions
    H34.8  Other retinal vascular occlusions
    H34.9  Retinal vascular occlusion, unspecified
  H35  Other retinal disorders
    H35.0  Background retinopathy and retinal vascular changes
    H35.1  Retinopathy of prematurity
    H35.2  Other proliferative retinopathy
    H35.3  Degeneration of macula and posterior pole
    H35.4  Peripheral retinal degeneration
    H35.5  Hereditary retinal dystrophy
    H35.6  Retinal haemorrhage
    H35.7  Separation of retinal layers
    H35.8  Other specified retinal disorders
    H35.9  Retinal disorder, unspecified
  H36  Retinal disorders in diseases classified elsewhere
    H36.0  Diabetic retinopathy
    H36.8  Other retinal disorders in diseases classified elsewhere
H40-H42  Glaucoma
  H40  Glaucoma
    H40.0  Glaucoma suspect
    H40.1  Primary open-angle glaucoma
    H40.2  Primary angle-closure glaucoma
    H40.3  Glaucoma secondary to eye trauma
    H40.4  Glaucoma secondary to eye inflammation
    H40.5  Glaucoma secondary to other eye disorders
    H40.6  Glaucoma secondary to drugs
    H40.8  Other glaucoma
    H40.9  Glaucoma, unspecified
  H42  Glaucoma in diseases classified elsewhere
    H42.0  Glaucoma in endocrine, nutritional and metabolic diseases
    H42.8  Glaucoma in other diseases classified elsewhere
H43-H45  Disorders of vitreous body and globe
  H43  Disorders of vitreous body
    H43.0  Vitreous prolapse
    H43.1  Vitreous haemorrhage
    H43.2  Crystalline deposits in vitreous body
    H43.3  Other vitreous opacities
    H43.8  Other disorders of vitreous body
    H43.9  Disorder of vitreous body, unspecified
  H44  Disorders of globe
    H44.0  Purulent endophthalmitis
    H44.1  Other endophthalmitis
    H44.2  Degenerative myopia
    H44.3  Other degenerative disorders of globe
    H44.4  Hypotony of eye
    H44.5  Degenerated conditions of globe
    H44.6  Retained (old) intraocular foreign body, magnetic
    H44.7  Retained (old) intraocular foreign body, nonmagnetic
    H44.8  Other disorders of globe
    H44.9  Disorder of globe, unspecified
  H45  Disorders of vitreous body and globe in diseases classified elsewhere
    H45.0  Vitreous haemorrhage in diseases classified elsewhere
    H45.1  Endophthalmitis in diseases classified elsewhere
    H45.8  Other disorders of vitreous body and globe in diseases classified elsewhere
H46-H48  Disorders of optic nerve and visual pathways
  H46  Optic neuritis
  H47  Other disorders of optic [2nd] nerve and visual pathways
    H47.0  Disorders of optic nerve, not elsewhere classified
    H47.1  Papilloedema, unspecified
    H47.2  Optic atrophy
    H47.3  Other disorders of optic disc
    H47.4  Disorders of optic chiasm
    H47.5  Disorders of other visual pathways
    H47.6  Disorders of visual cortex
    H47.7  Disorder of visual pathways, unspecified
  H48  Disorders of optic [2nd] nerve and visual pathways in diseases classified elsewhere
    H48.0  Optic atrophy in diseases classified elsewhere
    H48.1  Retrobulbar neuritis in diseases classified elsewhere
    H48.8  Other disorders of optic nerve and visual pathways in diseases classified elsewhere
H49-H52  Disorders of ocular muscles, binocular movement, accommodation and refraction
  H49  Paralytic strabismus
    H49.0  Third [oculomotor] nerve palsy
    H49.1  Fourth [trochlear] nerve palsy
    H49.2  Sixth [abducent] nerve palsy
    H49.3  Total (external) ophthalmoplegia
    H49.4  Progressive external ophthalmoplegia
    H49.8  Other paralytic strabismus
    H49.9  Paralytic strabismus, unspecified
  H50  Other strabismus
    H50.0  Convergent concomitant strabismus
    H50.1  Divergent concomitant strabismus
    H50.2  Vertical strabismus
    H50.3  Intermittent heterotropia
    H50.4  Other and unspecified heterotropia
    H50.5  Heterophoria
    H50.6  Mechanical strabismus
    H50.8  Other specified strabismus
    H50.9  Strabismus, unspecified
  H51  Other disorders of binocular movement
    H51.0  Palsy of conjugate gaze
    H51.1  Convergence insufficiency and excess
    H51.2  Internuclear ophthalmoplegia
    H51.8  Other specified disorders of binocular movement
    H51.9  Disorder of binocular movement, unspecified
  H52  Disorders of refraction and accommodation
    H52.0  Hypermetropia
    H52.1  Myopia
    H52.2  Astigmatism
    H52.3  Anisometropia and aniseikonia
    H52.4  Presbyopia
    H52.5  Disorders of accommodation
    H52.6  Other disorders of refraction
    H52.7  Disorder of refraction, unspecified
H53-H54  Visual disturbances and blindness
  H53  Visual disturbances
    H53.0  Amblyopia ex anopsia
    H53.1  Subjective visual disturbances
    H53.2  Diplopia
    H53.3  Other disorders of binocular vision
    H53.4  Visual field defects
    H53.5  Colour vision deficiencies
    H53.6  Night blindness
    H53.8  Other visual disturbances
    H53.9  Visual disturbance, unspecified
  H54  Visual impairment including blindness (binocular or monocular)
    H54.0  Blindness, binocular
    H54.1  Severe visual impairment, binocular
    H54.2  Moderate visual impairment, binocular
    H54.3  Mild or no visual impairment, binocular
    H54.4  Blindness, monocular
    H54.5  Severe visual impairment, monocular
    H54.6  Moderate visual impairment, monocular
    H54.9  Unspecified visual impairment (binocular)
H55-H59  Other disorders of eye and adnexa
  H55  Nystagmus and other irregular eye movements
  H57  Other disorders of eye and adnexa
    H57.0  Anomalies of pupillary function
    H57.1  Ocular pain
    H57.8  Other specified disorders of eye and adnexa
    H57.9  Disorder of eye and adnexa, unspecified
  H58  Other disorders of eye and adnexa in diseases classified elsewhere
    H58.0  Anomalies of pupillary function in diseases classified elsewhere
    H58.1  Visual disturbances in diseases classified elsewhere
    H58.8  Other specified disorders of eye and adnexa in diseases classified elsewhere
  H59  Postprocedural disorders of eye and adnexa, not elsewhere classified
    H59.0  Keratopathy (bullous aphakic) following cataract surgery
    H59.8  Other postprocedural disorders of eye and adnexa
    H59.9  Postprocedural disorder of eye and adnexa, unspecified

8. Diseases of the ear and mastoid process (H60-H95)
H60-H62  Diseases of external ear
  H60  Otitis externa
    H60.0  Abscess of external ear
    H60.1  Cellulitis of external ear
    H60.2  Malignant otitis externa
    H60.3  Other infective otitis externa
    H60.4  Cholesteatoma of external ear
    H60.5  Acute otitis externa, noninfective
    H60.8  Other otitis externa
    H60.9  Otitis externa, unspecified
  H61  Other disorders of external ear
    H61.0  Perichondritis of external ear
    H61.1  Noninfective disorders of pinna
    H61.2  Impacted cerumen
    H61.3  Acquired stenosis of external ear canal
    H61.8  Other specified disorders of external ear
    H61.9  Disorder of external ear, unspecified
  H62  Disorders of external ear in diseases classified elsewhere
    H62.0  Otitis externa in bacterial diseases classified elsewhere
    H62.1  Otitis externa in viral diseases classified elsewhere
    H62.2  Otitis externa in mycoses
    H62.3  Otitis externa in other infectious and parasitic diseases classified elsewhere
    H62.4  Otitis externa in other diseases classified elsewhere
    H62.8  Other disorders of external ear in diseases classified elsewhere
H65-H75  Diseases of middle ear and mastoid
  H65  Nonsuppurative otitis media
    H65.0  Acute serous otitis media
    H65.1  Other acute nonsuppurative otitis media
    H65.2  Chronic serous otitis media
    H65.3  Chronic mucoid otitis media
    H65.4  Other chronic nonsuppurative otitis media
    H65.9  Nonsuppurative otitis media, unspecified
  H66  Suppurative and unspecified otitis media
    H66.0  Acute suppurative otitis media
    H66.1  Chronic tubotympanic suppurative otitis media
    H66.2  Chronic atticoantral suppurative otitis media
    H66.3  Other chronic suppurative otitis media
    H66.4  Suppurative otitis media, unspecified
    H66.9  Otitis media, unspecified
  H67  Otitis media in diseases classified elsewhere
    H67.0  Otitis media in bacterial diseases classified elsewhere
    H67.1  Otitis media in viral diseases classified elsewhere
    H67.8  Otitis media in other diseases classified elsewhere
  H68  Eustachian salpingitis and obstruction
    H68.0  Eustachian salpingitis
    H68.1  Obstruction of Eustachian tube
  H69  Other disorders of Eustachian tube
    H69.0  Patulous Eustachian tube
    H69.8  Other specified disorders of Eustachian tube
    H69.9  Eustachian tube disorder, unspecified
  H70  Mastoiditis and related conditions
    H70.0  Acute mastoiditis
    H70.1  Chronic mastoiditis
    H70.2  Petrositis
    H70.8  Other mastoiditis and related conditions
    H70.9  Mastoiditis, unspecified
  H71  Cholesteatoma of middle ear
  H72  Perforation of tympanic membrane
    H72.0  Central perforation of tympanic membrane
    H72.1  Attic perforation of tympanic membrane
    H72.2  Other marginal perforations of tympanic membrane
    H72.8  Other perforations of tympanic membrane
    H72.9  Perforation of tympanic membrane, unspecified
  H73  Other disorders of tympanic membrane
    H73.0  Acute myringitis
    H73.1  Chronic myringitis
    H73.8  Other specified disorders of tympanic membrane
    H73.9  Disorder of tympanic membrane, unspecified
  H74  Other disorders of middle ear and mastoid
    H74.0  Tympanosclerosis
    H74.1  Adhesive middle ear disease
    H74.2  Discontinuity and dislocation of ear ossicles
    H74.3  Other acquired abnormalities of ear ossicles
    H74.4  Polyp of middle ear
    H74.8  Other specified disorders of middle ear and mastoid
    H74.9  Disorder of middle ear and mastoid, unspecified
  H75  Other disorders of middle ear and mastoid in diseases classified elsewhere
    H75.0  Mastoiditis in infectious and parasitic diseases classified elsewhere
    H75.8  Other specified disorders of middle ear and mastoid in diseases classified elsewhere
H80-H83  Diseases of inner ear
  H80  Otosclerosis
    H80.0  Otosclerosis involving oval window, nonobliterative
    H80.1  Otosclerosis involving oval window, obliterative
    H80.2  Cochlear otosclerosis
    H80.8  Other otosclerosis
    H80.9  Otosclerosis, unspecified
  H81  Disorders of vestibular function
    H81.0  Ménière's disease
    H81.1  Benign paroxysmal vertigo
    H81.2  Vestibular neuronitis
    H81.3  Other peripheral vertigo
    H81.4  Vertigo of central origin
    H81.8  Other disorders of vestibular function
    H81.9  Disorder of vestibular function, unspecified
  H82  Vertiginous syndromes in diseases classified elsewhere
  H83  Other diseases of inner ear
    H83.0  Labyrinthitis
    H83.1  Labyrinthine fistula
    H83.2  Labyrinthine dysfunction
    H83.3  Noise effects on inner ear
    H83.8  Other specified diseases of inner ear
    H83.9  Disease of inner ear, unspecified
H90-H95  Other disorders of ear
  H90  Conductive and sensorineural hearing loss
    H90.0  Conductive hearing loss, bilateral
    H90.1  Conductive hearing loss, unilateral with unrestricted hearing on the contralateral side
    H90.2  Conductive hearing loss, unspecified
    H90.3  Sensorineural hearing loss, bilateral
    H90.4  Sensorineural hearing loss, unilateral with unrestricted hearing on the contralateral side
    H90.5  Sensorineural hearing loss, unspecified
    H90.6  Mixed conductive and sensorineural hearing loss, bilateral
    H90.7  Mixed conductive and sensorineural hearing loss, unilateral with unrestricted hearing on the contralateral side
    H90.8  Mixed conductive and sensorineural hearing loss, unspecified
  H91  Other hearing loss
    H91.0  Ototoxic hearing loss
    H91.1  Presbycusis
    H91.2  Sudden idiopathic hearing loss
    H91.3  Deaf mutism, not elsewhere classified
    H91.8  Other specified hearing loss
    H91.9  Hearing loss, unspecified
  H92  Otalgia and effusion of ear
    H92.0  Otalgia
    H92.1  Otorrhoea
    H92.2  Otorrhagia
  H93  Other disorders of ear, not elsewhere classified
    H93.0  Degenerative and vascular disorders of ear
    H93.1  Tinnitus
    H93.2  Other abnormal auditory perceptions
    H93.3  Disorders of acoustic nerve
    H93.8  Other specified disorders of ear
    H93.9  Disorder of ear, unspecified
  H94  Other disorders of ear in diseases classified elsewhere
    H94.0  Acoustic neuritis in infectious and parasitic diseases classified elsewhere
    H94.8  Other specified disorders of ear in diseases classified elsewhere
  H95  Postprocedural disorders of ear and mastoid process, not elsewhere classified
    H95.0  Recurrent cholesteatoma of postmastoidectomy cavity
    H95.1  Other disorders following mastoidectomy
    H95.8  Other postprocedural disorders of ear and mastoid process
    H95.9  Postprocedural disorder of ear and mastoid process, unspecified

9. Diseases of the circulatory system (I00-I99)
I00-I02  Acute rheumatic fever
  I00  Rheumatic fever without mention of heart involvement
  I01  Rheumatic fever with heart involvement
    I01.0  Acute rheumatic pericarditis
    I01.1  Acute rheumatic endocarditis
    I01.2  Acute rheumatic myocarditis
    I01.8  Other acute rheumatic heart disease
    I01.9  Acute rheumatic heart disease, unspecified
  I02  Rheumatic chorea
    I02.0  Rheumatic chorea with heart involvement
    I02.9  Rheumatic chorea without heart involvement
I05-I09  Chronic rheumatic heart diseases
  I05  Rheumatic mitral valve diseases
    I05.0  Mitral stenosis
    I05.1  Rheumatic mitral insufficiency
    I05.2  Mitral stenosis with insufficiency
    I05.8  Other mitral valve diseases
    I05.9  Mitral valve disease, unspecified
  I06  Rheumatic aortic valve diseases
    I06.0  Rheumatic aortic stenosis
    I06.1  Rheumatic aortic insufficiency
    I06.2  Rheumatic aortic stenosis with insufficiency
    I06.8  Other rheumatic aortic valve diseases
    I06.9  Rheumatic aortic valve disease, unspecified
  I07  Rheumatic tricuspid valve diseases
    I07.0  Tricuspid stenosis
    I07.1  Tricuspid insufficiency
    I07.2  Tricuspid stenosis with insufficiency
    I07.8  Other tricuspid valve diseases
    I07.9  Tricuspid valve disease, unspecified
  I08  Multiple valve diseases
    I08.0  Disorders of both mitral and aortic valves
    I08.1  Disorders of both mitral and tricuspid valves
    I08.2  Disorders of both aortic and tricuspid valves
    I08.3  Combined disorders of mitral, aortic and tricuspid valves
    I08.8  Other multiple valve diseases
    I08.9  Multiple valve disease, unspecified
  I09  Other rheumatic heart diseases
    I09.0  Rheumatic myocarditis
    I09.1  Rheumatic diseases of endocardium, valve unspecified
    I09.2  Chronic rheumatic pericarditis
    I09.8  Other specified rheumatic heart diseases
    I09.9  Rheumatic heart disease, unspecified
I10-I15  Hypertensive diseases
  I10  Essential (primary) hypertension
  I11  Hypertensive heart disease
    I11.0  Hypertensive heart disease with (congestive) heart failure
    I11.9  Hypertensive heart disease without (congestive) heart failure
  I12  Hypertensive renal disease
    I12.0  Hypertensive renal disease with renal failure
    I12.9  Hypertensive renal disease without renal failure
  I13  Hypertensive heart and renal disease
    I13.0  Hypertensive heart and renal disease with (congestive) heart failure
    I13.1  Hypertensive heart and renal disease with renal failure
    I13.2  Hypertensive heart and renal disease with both (congestive) heart failure and renal failure
    I13.9  Hypertensive heart and renal disease, unspecified
  I15  Secondary hypertension
    I15.0  Renovascular hypertension
    I15.1  Hypertension secondary to other renal disorders
    I15.2  Hypertension secondary to endocrine disorders
    I15.8  Other secondary hypertension
    I15.9  Secondary hypertension, unspecified
I20-I25  Ischaemic heart diseases
  I20  Angina pectoris
    I20.0  Unstable angina
    I20.1  Angina pectoris with documented spasm
    I20.8  Other forms of angina pectoris
    I20.9  Angina pectoris, unspecified
  I21  Acute myocardial infarction
    I21.0  Acute transmural myocardial infarction of anterior wall
    I21.1  Acute transmural myocardial infarction of inferior wall
    I21.2  Acute transmural myocardial infarction of other sites
    I21.3  Acute transmural myocardial infarction of unspecified site
    I21.4  Acute subendocardial myocardial infarction
    I21.9  Acute myocardial infarction, unspecified
  I22  Subsequent myocardial infarction
    I22.0  Subsequent myocardial infarction of anterior wall
    I22.1  Subsequent myocardial infarction of inferior wall
    I22.8  Subsequent myocardial infarction of other sites
    I22.9  Subsequent myocardial infarction of unspecified site
  I23  Certain current complications following acute myocardial infarction
    I23.0  Haemopericardium as current complication following acute myocardial infarction
    I23.1  Atrial septal defect as current complication following acute myocardial infarction
    I23.2  Ventricular septal defect as current complication following acute myocardial infarction
    I23.3  Rupture of cardiac wall without haemopericardium as current complication following acute myocardial infarction
    I23.4  Rupture of chordae tendineae as current complication following acute myocardial infarction
    I23.5  Rupture of papillary muscle as current complication following acute myocardial infarction
    I23.6  Thrombosis of atrium, auricular appendage, and ventricle as current complications following acute myocardial infarction
    I23.8  Other current complications following acute myocardial infarction
  I24  Other acute ischaemic heart diseases
    I24.0  Coronary thrombosis not resulting in myocardial infarction
    I24.1  Dressler syndrome
    I24.8  Other forms of acute ischaemic heart disease
    I24.9  Acute ischaemic heart disease, unspecified
  I25  Chronic ischaemic heart disease
    I25.0  Atherosclerotic cardiovascular disease, so described
    I25.1  Atherosclerotic heart disease
    I25.2  Old myocardial infarction
    I25.3  Aneurysm of heart
    I25.4  Coronary artery aneurysm
    I25.5  Ischaemic cardiomyopathy
    I25.6  Silent myocardial ischaemia
    I25.8  Other forms of chronic ischaemic heart disease
    I25.9  Chronic ischaemic heart disease, unspecified
I26-I28  Pulmonary heart disease and diseases of pulmonary circulation
  I26  Pulmonary embolism
    I26.0  Pulmonary embolism with mention of acute cor pulmonale
    I26.9  Pulmonary embolism without mention of acute cor pulmonale
  I27  Other pulmonary heart diseases
    I27.0  Primary pulmonary hypertension
    I27.1  Kyphoscoliotic heart disease
    I27.2  Other secondary pulmonary hypertension
    I27.8  Other specified pulmonary heart diseases
    I27.9  Pulmonary heart disease, unspecified
  I28  Other diseases of pulmonary vessels
    I28.0  Arteriovenous fistula of pulmonary vessels
    I28.1  Aneurysm of pulmonary artery
    I28.8  Other specified diseases of pulmonary vessels
    I28.9  Disease of pulmonary vessels, unspecified
I30-I52  Other forms of heart disease
  I30  Acute pericarditis
    I30.0  Acute nonspecific idiopathic pericarditis
    I30.1  Infective pericarditis
    I30.8  Other forms of acute pericarditis
    I30.9  Acute pericarditis, unspecified
  I31  Other diseases of pericardium
    I31.0  Chronic adhesive pericarditis
    I31.1  Chronic constrictive pericarditis
    I31.2  Haemopericardium, not elsewhere classified
    I31.3  Pericardial effusion (noninflammatory)
    I31.8  Other specified diseases of pericardium
    I31.9  Disease of pericardium, unspecified
  I32  Pericarditis in diseases classified elsewhere
    I32.0  Pericarditis in bacterial diseases classified elsewhere
    I32.1  Pericarditis in other infectious and parasitic diseases classified elsewhere
    I32.8  Pericarditis in other diseases classified elsewhere
  I33  Acute and subacute endocarditis
    I33.0  Acute and subacute infective endocarditis
    I33.9  Acute endocarditis, unspecified
  I34  Nonrheumatic mitral valve disorders
    I34.0  Mitral (valve) insufficiency
    I34.1  Mitral (valve) prolapse
    I34.2  Nonrheumatic mitral (valve) stenosis
    I34.8  Other nonrheumatic mitral valve disorders
    I34.9  Nonrheumatic mitral valve disorder, unspecified
  I35  Nonrheumatic aortic valve disorders
    I35.0  Aortic (valve) stenosis
    I35.1  Aortic (valve) insufficiency
    I35.2  Aortic (valve) stenosis with insufficiency
    I35.8  Other aortic valve disorders
    I35.9  Aortic valve disorder, unspecified
  I36  Nonrheumatic tricuspid valve disorders
    I36.0  Nonrheumatic tricuspid (valve) stenosis
    I36.1  Nonrheumatic tricuspid (valve) insufficiency
    I36.2  Nonrheumatic tricuspid (valve) stenosis with insufficiency
    I36.8  Other nonrheumatic tricuspid valve disorders
    I36.9  Nonrheumatic tricuspid valve disorder, unspecified
  I37  Pulmonary valve disorders
    I37.0  Pulmonary valve stenosis
    I37.1  Pulmonary valve insufficiency
    I37.2  Pulmonary valve stenosis with insufficiency
    I37.8  Other pulmonary valve disorders
    I37.9  Pulmonary valve disorder, unspecified
  I38  Endocarditis, valve unspecified
  I39  Endocarditis and heart valve disorders in diseases classified elsewhere
    I39.0  Mitral valve disorders in diseases classified elsewhere
    I39.1  Aortic valve disorders in diseases classified elsewhere
    I39.2  Tricuspid valve disorders in diseases classified elsewhere
    I39.3  Pulmonary valve disorders in diseases classified elsewhere
    I39.4  Multiple valve disorders in diseases classified elsewhere
    I39.8  Endocarditis, valve unspecified, in diseases classified elsewhere
  I40  Acute myocarditis
    I40.0  Infective myocarditis
    I40.1  Isolated myocarditis
    I40.8  Other acute myocarditis
    I40.9  Acute myocarditis, unspecified
  I41  Myocarditis in diseases classified elsewhere
    I41.0  Myocarditis in bacterial diseases classified elsewhere
    I41.1  Myocarditis in viral diseases classified elsewhere
    I41.2  Myocarditis in other infectious and parasitic diseases classified elsewhere
    I41.8  Myocarditis in other diseases classified elsewhere
  I42  Cardiomyopathy
    I42.0  Dilated cardiomyopathy
    I42.1  Obstructive hypertrophic cardiomyopathy
    I42.2  Other hypertrophic cardiomyopathy
    I42.3  Endomyocardial (eosinophilic) disease
    I42.4  Endocardial fibroelastosis
    I42.5  Other restrictive cardiomyopathy
    I42.6  Alcoholic cardiomyopathy
    I42.7  Cardiomyopathy due to drugs and other external agents
    I42.8  Other cardiomyopathies
    I42.9  Cardiomyopathy, unspecified
  I43  Cardiomyopathy in diseases classified elsewhere
    I43.0  Cardiomyopathy in infectious and parasitic diseases classified elsewhere
    I43.1  Cardiomyopathy in metabolic diseases
    I43.2  Cardiomyopathy in nutritional diseases
    I43.8  Cardiomyopathy in other diseases classified elsewhere
  I44  Atrioventricular and left bundle-branch block
    I44.0  Atrioventricular block, first degree
    I44.1  Atrioventricular block, second degree
    I44.2  Atrioventricular block, complete
    I44.3  Other and unspecified atrioventricular block
    I44.4  Left anterior fascicular block
    I44.5  Left posterior fascicular block
    I44.6  Other and unspecified fascicular block
    I44.7  Left bundle-branch block, unspecified
  I45  Other conduction disorders
    I45.0  Right fascicular block
    I45.1  Other and unspecified right bundle-branch block
    I45.2  Bifascicular block
    I45.3  Trifascicular block
    I45.4  Nonspecific intraventricular block
    I45.5  Other specified heart block
    I45.6  Pre-excitation syndrome
    I45.8  Other specified conduction disorders
    I45.9  Conduction disorder, unspecified
  I46  Cardiac arrest
    I46.0  Cardiac arrest with successful resuscitation
    I46.1  Sudden cardiac death, so described
    I46.9  Cardiac arrest, unspecified
  I47  Paroxysmal tachycardia
    I47.0  Re-entry ventricular arrhythmia
    I47.1  Supraventricular tachycardia
    I47.2  Ventricular tachycardia
    I47.9  Paroxysmal tachycardia, unspecified
  I48  Atrial fibrillation and flutter
  I49  Other cardiac arrhythmias
    I49.0  Ventricular fibrillation and flutter
    I49.1  Atrial premature depolarization
    I49.2  Junctional premature depolarization
    I49.3  Ventricular premature depolarization
    I49.4  Other and unspecified premature depolarization
    I49.5  Sick sinus syndrome
    I49.8  Other specified cardiac arrhythmias
    I49.9  Cardiac arrhythmia, unspecified
  I50  Heart failure
    I50.0  Congestive heart failure
    I50.1  Left ventricular failure
    I50.9  Heart failure, unspecified
  I51  Complications and ill-defined descriptions of heart disease
    I51.0  Cardiac septal defect, acquired
    I51.1  Rupture of chordae tendineae, not elsewhere classified
    I51.2  Rupture of papillary muscle, not elsewhere classified
    I51.3  Intracardiac thrombosis, not elsewhere classified
    I51.4  Myocarditis, unspecified
    I51.5  Myocardial degeneration
    I51.6  Cardiovascular disease, unspecified
    I51.7  Cardiomegaly
    I51.8  Other ill-defined heart diseases
    I51.9  Heart disease, unspecified
  I52  Other heart disorders in diseases classified elsewhere
    I52.0  Other heart disorders in bacterial diseases classified elsewhere
